L-Glycerose (cpd01605) in ModelSEED biochemistry

formula C3H6O3, charge 0, mass 90.0; SMILES O=C[C@@H](O)CO; InChIKey MNQZXJOMYWMBOU-GSVOUGTGSA-N

Synonyms: (2S)-2,3-dihydroxypropanal; (S)-2,3-dihydroxypropanal; L-(-)-glyceraldehyde; L-2,3-Dihydroxypropanal; L-2,3-Dihydroxypropionaldehyde; L-Aldotriose; L-Glyceraldehyde; L-glyceraldehyde

KEGG C02426; MetaCyc L-GLYCERALDEHYDE; ChEBI 27975; BiGG Lglyald

Formed in:
- H2O [inside] + ATP [inside] + L-Glycerose [outside] => ADP [inside] + Phosphate [inside] + H+ [inside] + L-Glycerose [inside] (rxn18463, EC 3.6.3.17)
- 2-keto-3-deoxy-L-galactonate <=> Pyruvate + L-Glycerose (rxn21750, EC 4.1.2.54)
- H2O + L-GAP => Phosphate + L-Glycerose (rxn40511, EC 3.1.3.-)
Consumed in:
- NADPH + H+ + L-Glycerose <=> NADP + Glycerol (rxn09954)
- NADH + H+ + L-Glycerose <=> NAD + Glycerol (rxn37092, EC 1.1.1.-)